Regulation of the branched-chain amino acid catabolic pathway
Branched-chain amino acid metabolism in heart disease: an epiphenomenon or a real culprit?. Ying Huang, et al. Cardiovasc Res. 2011 May 1;90(2):220-223. PMC3078803, F1

Regulation of the branched-chain amino acid catabolic pathway. A schematic illustration of major steps and enzyme complexes involved in the BCAA catabolic pathway and targeted organs as well as genetic disorders associated with the specific steps. TCA, tricarboxylic acid cycle (also known as the Krebs cycle).
